Cytosolic Fe-S cluster assembly factor NUBP1 (gene NUBP1, UniProt Q24K00, BMDBP01955)

Organism: Bos taurus
Type: enzyme
General function: Cell cycle control, cell division, chromosome partitioning
Specific function: Component of the cytosolic iron-sulfur (Fe/S) protein assembly (CIA) machinery. Required for maturation of extramitochondrial Fe-S proteins. The NUBP1-NUBP2 heterotetramer forms a Fe-S scaffold complex, mediating the de novo assembly of an Fe-S cluster and its transfer to target apoproteins. Implicated in the regulation of centrosome duplication. Negatively regulates cilium formation and structure.

Associated metabolites:
Iron